Apoptotic signaling pathways
The modulation of apoptosis by oncogenic viruses. Alma Mariana Fuentes-González, et al. Virol J. 2013;10:182-182. PMC3691765, F1

Apoptotic signaling pathways. The extrinsic pathway is regulated by membrane receptors. The interaction with their ligands Fas, Trail and TNF, favors their trimerization, inducing the recruitment of FADD through the interaction with their death domains (DDs). The interaction of FADD with procaspase 8 forms a complex called DISC, which favors its oligomerization and auto-cleavage. Active caspase 8 initiates the cascade of effector caspases 3, 6 and 7. In the intrinsic pathway, Bax and Puma are translocated from the cytosol to the mitochondrial membrane as a result of DNA damage, thus provoking the release of cytochrome c. Cytochrome c participates in the formation of the apoptosome, which is involved in DNA degradation. AIF contribute to DNA and nuclear fragmentation.

Text mining of the figure suggests these Homo sapiens genes: FAS, BID, FADD, BAS, XIAP, CAD
Text mining of the figure suggests these Mus musculus genes: Fas, Bid, Fadd, Bas, Xiap, Cad
